Model illustrates targeting of the hedgehog (Hh) signaling using PSMA aptamer conjugated PBM-NPs inhibits prostate cancer tumorigenesis
Selective Targeting of the Hedgehog Signaling Pathway by PBM Nanoparticles in Docetaxel-Resistant Prostate Cancer. Santosh Kumar Singh, et al. Cells. 2020 Sep;9(9):1976. PMC7563377, F8

Model illustrates targeting of the hedgehog (Hh) signaling using PSMA aptamer conjugated PBM-NPs inhibits prostate cancer tumorigenesis. The Hh pathways induces chemoresistance through regulating the transcription of ABC transporter gene. Moreover, the Hh pathway include the activation of SHH which bind to the receptor PTCH1, followed by inhibition of the seven-transmembrane protein smoothened (SMO) and subsequently triggering GLI-dependent transcription. A GLI activity is regulated by loss of function mutation in suppressor of fused (SUFU), which binds to all three GLIs (GLI-1, GLI-2, and GLI-3) and controls the expression of downstream proteins. We demonstrated the mechanism by which thymoquinone (TQ) encapsulated A10 aptamer-conjugated PBM-NPs (A10-TQ-PBM-NPs) specifically bind to the PSMA receptor, expressed on cell surface. The aptamer-conjugated nanoparticles were efficiently internalized through the receptor via endocytosis and inhibited thee ABC drug efflux protein (MDR1). The PBM-NPs binds to SHH protein, thereby arresting cell proliferation and affecting other properties of PCa cells.

Possible Homo sapiens genes, matched automatically to the figure's text: SHH, PTCH1, SMO, GLI1, SUFU
